Phospholipid metabolism in Thermosipho melanesiensis (strain DSM 12029 / CIP 104789 / BI429)

Class: Lipid metabolism

Member: Phosphate acyltransferase, gene plsX (Tmel_0472), UniProt A6LK88, EC 2.3.1.274
  a fatty acyl-[ACP] + phosphate = an acyl phosphate + holo-[ACP] [RHEA:42292]
  Location: Cytoplasm
  Function: Catalyzes the reversible formation of acyl-phosphate (acyl-PO(4)) from acyl-[acyl-carrier-protein] (acyl-ACP). This enzyme utilizes acyl-ACP as fatty acyl donor, but not acyl-CoA.
  Evidence for the pathway: by sequence model
Member: Glycerol-3-phosphate acyltransferase, gene plsY (Tmel_0813), UniProt A6LL73, EC 2.3.1.275
  an acyl phosphate + sn-glycerol 3-phosphate = a 1-acyl-sn-glycero-3-phosphate + phosphate [RHEA:34075]
  Location: Cell inner membrane; Multi-pass membrane protein
  Function: Catalyzes the transfer of an acyl group from acyl-phosphate (acyl-PO(4)) to glycerol-3-phosphate (G3P) to form lysophosphatidic acid (LPA). This enzyme utilizes acyl-phosphate as fatty acyl donor, but not acyl-CoA or acyl-ACP.
  Evidence for the pathway: by sequence model
